# p-tert-Amylphenol
KEGG compound C14226
Also called: 4-t-Amylphenol; 4-tert-Pentylphenol

Properties:
Formula: C11H16O
Exact mass: 164.1201
Mol weight: 164.24

Cross-references:
CAS: 80-46-6
PubChem: 7847036
ChEBI: 35096
J-GLOBAL: J4.250A
